A KEGG ortholog group

[Pathways]
  Influenza A (map05164)
  Coronavirus disease - COVID-19 (map05171)
  Transcriptional misregulation in cancer (map05202)
  Prostate cancer (map05215)

[Functional classification]
  KEGG Orthology (KO) > Brite Hierarchies > Protein families: metabolism > Peptidases and inhibitors
  Enzymes > 3. Hydrolases > 3.4  Acting on peptide bonds (peptidases) > 3.4.21  Serine endopeptidases > 3.4.21.122  this ortholog
  Peptidases and inhibitors > Serine peptidases > Family S1: chymotrypsin family

The ortholog described above: transmembrane protease serine 2
KEGG ortholog K09633
Symbol: TMPRSS2
EC: 3.4.21.122

[Genes in model organisms]
  Homo sapiens (human): TMPRSS2
  Mus musculus (house mouse): Tmprss2
  Rattus norvegicus (rat): Tmprss2
  Danio rerio (zebrafish): tmprss2

[References]
  Paoloni-Giacobino A et al. Cloning of the TMPRSS2 gene, which encodes a novel serine protease with transmembrane, LDLRA, and SRCR domains and maps to 21q22.3. Genomics 44:309-20 (1997) PMID:9325052
  Narod SA et al. Fusion in the ETS gene family and prostate cancer. Br J Cancer 99:847-51 (2008) doi:10.1038/sj.bjc.6604558
